Organism: Pseudomonas aeruginosa PAO1
Location: Cytoplasmic
General function: oxidation-reduction process
Specific function: NAD binding

Protein: probable 2-hydroxyacid dehydrogenase (PA1296)